MNXR184146: reaction in the MetaNetX namespace

Reaction: ent-cassa-12,15-dien-2beta-ol + Reduced flavin + O2 = Flavin + ent-cassa-12,15-dien-2beta,3beta-ol + H2O
Not balanced or not checked.
Compounds:
- ent-cassa-12,15-dien-2beta-ol (MNXM147757; chebi:138967), C20H32O, charge 0, SMILES C=CC1=CC[C@@H]2[C@H](CC[C@@H]3C(C)(C)C[C@H](O)C[C@@]23C)[C@@H]1C
- Reduced flavin (MNXM728242; seedM:cpd21035), C12H11N4O2*, charge 0, SMILES [*]N1C2=CC(C)=C(C)C=C2NC2C(=O)NC(=O)N=C21
- O2 (MNXM735438; chebi:15379), O2, charge 0, SMILES O=O
- Flavin (MNXM729101; seedM:cpd11630), C12H9N4O2*, charge 0, SMILES [*]N1C2=CC(C)=C(C)C=C2N=C2C(=O)NC(=O)N=C21
- ent-cassa-12,15-dien-2beta,3beta-ol (MNXM745662; chebi:138968), C20H32O2, charge 0, SMILES C=CC1=CC[C@@H]2[C@H](CC[C@@H]3C(C)(C)[C@H](O)[C@H](O)C[C@@]23C)[C@@H]1C
- H2O (WATER; mnx:WATER), H2O, charge 0, SMILES [H]O[H]

The same reaction in each source database:
- ModelSEED rxn41614: O2 + Reduced flavin + ent-cassa-12,15-dien-2beta-ol = H2O + H+ + Flavin + 2alpha-hydroxy-ent-cassadiene
